MNXR160711: Phycocyanobilin:ferredoxin oxidoreductase

Reaction: (3Z)-Phycocyanobilin (MNXM1094002) + 4 an oxidized ferredoxin [iron-sulfur] cluster (MNXM178) = 4 a reduced ferredoxin [iron-sulfur] cluster (MNXM169) + biliverdin IXalpha (MNXM416)
Not balanced or not checked.

The same reaction in each source database:
- BiGG PHYFXOR (Phycocyanobilin:ferredoxin oxidoreductase): 4 Oxidized ferredoxin + (3Z)-Phycocyanobilin = 4 H+ + 4 Reduced ferredoxin + Biliverdin cytosol
